MNXR132253: subtilisin

Reaction: N-Acetyl-3-nitro-L-tyrosine (MNXM168429) + methanol (MNXM729799) = N-Acetyl-3-nitro-L-tyrosine methyl ester (MNXM168430) + H2O (WATER)
Not balanced or not checked.
Compounds:
- N-Acetyl-3-nitro-L-tyrosine (MNXM168429; sabiorkM:29206), C11H12N2O6, charge 0, SMILES CC(O)=N[C@@H](CC1=CC([N+](=O)[O-])=C(O)C=C1)C(=O)O
- methanol (MNXM729799; chebi:17790), CH4O, charge 0, SMILES [H]OC([H])([H])[H]
- N-Acetyl-3-nitro-L-tyrosine methyl ester (MNXM168430; sabiorkM:29207)
- H2O (WATER; mnx:WATER), H2O, charge 0, SMILES [H]O[H]
EC numbers: 3.4.21.62 (subtilisin)

The same reaction in each source database:
- SABIO-RK 13702: H2O + N-Acetyl-3-nitro-L-tyrosine methyl ester = Methanol + N-Acetyl-3-nitro-L-tyrosine
